Organism: Homo sapiens

Steps, following the curated links (steps without a link are placed after those that make their inputs):

Step 1: 2 acetyl-CoA => acetoacetyl-CoA + CoA
Inputs: 2 Ac-CoA
Outputs: ACA-CoA + CoA-SH + H2O
Location: cytosol
Catalyst: ACAT2 tetramer, acetyl-CoA C-acetyltransferase activity (EC 2.3.1.9)
Three human enzymes, two mitochondrial and one cytosolic, catalyze the interconversion of acetyl-CoA and acetoacetyl-CoA. The cytosolic form, acetyl-CoA acetyltransferase tetramer (ACAT2 tetramer) (Song et al. 1994), catalyses the condensation of two acetyl-CoA (Ac-CoA) molecules to form acetoacetyl-CoA (ACA-CoA). This is the first step in the biosynthesis of cholesterol (Fukao et al. 1997).
Where:
  Ac-CoA = acetyl-CoA(4-)
  ACA-CoA = acetoacetyl-CoA(4-)
  CoA-SH = coenzyme A(4-)
  ACAT2 tetramer = complex of 4 ACAT2
Evidence (PubMed): 9380443, 7911016
Follows, from another pathway: ACLY tetramer transforms CIT to Ac-CoA
Followed by: step 2

Step 2: HMGCS1 condenses Ac-CoA and ACA-CoA to form bHMG-CoA
Inputs: Ac-CoA + ACA-CoA + H2O
Outputs: CoA-SH + HMG-CoA + H+
Location: cytosol
Catalyst: HMGCS1, hydroxymethylglutaryl-CoA synthase activity (EC 2.3.3.10)
The cytosolic form of 3-hydroxy-3-methylglutaryl Coenzyme A synthase (HMGCS1) catalyzes the condensation of acetyl CoA with acetoacetyl CoA to produce HMG-CoA. HMGCS1 is ubiquitously expressed in the body and is involved in synthesis of isoprenoids and cholesterol biosynthesis (Rokosz et al. 1994).
Where:
  HMG-CoA = (3S)-3-hydroxy-3-methylglutaryl-CoA(5-)
Evidence (PubMed): 7913309
Followed by: step 3

Step 3: HMGCR dimer reduces bHMG-CoA to MVA
Inputs: 2 NADPH + HMG-CoA + 2 H+
Outputs: CoA-SH + MVA + 2 NADP+
Location: cytosol
Catalyst: HMGCR dimer [endoplasmic reticulum membrane], hydroxymethylglutaryl-CoA reductase (NADPH) activity (EC 1.1.1.34)
Dimeric 3-hydroxy-3-methylglutaryl-CoA reductase (HMGCR dimer) (Istvan et al. 2000) catalyzes the four-electron reduction of beta-hydroxy-beta-methylglutaryl-CoA (bHMG-CoA) to mevalonate (MVA). MVA concentrations in the cell are tightly controlled through regulation of the activity of HMGCR dimer, which is one of the most highly regulated enzymes in metabolism (Goldstein & Brown 1990).
Where:
  MVA = (R)-mevalonate
  HMGCR dimer = complex of 2 Hydroxymethyl glutaryl CoA reductase
  Hydroxymethyl glutaryl CoA reductase = any of HMGCR-1, HMGCR-2
Evidence (PubMed): 1967820, 10698924
Followed by: step 4

Step 4: Mevalonate is phosphorylated to mevalonate-5-phosphate
Inputs: MVA + ATP
Outputs: MVA5P + ADP + H+
Location: cytosol
Catalyst: MVK dimer, mevalonate kinase activity (EC 2.7.1.36)
Cytosolic mevalonate kinase (MK) catalyzes the phosphorylation of mevalonate (MVA) to mevalonate-5-phosphate (MVA5P) (Hogenboom et al. 2004; Houten & Waterham 2000: Schafer et al. 1992).
Where:
  MVA5P = (R)-5-phosphonatomevalonate(3-)
  MVK dimer = complex of 2 MVK
Evidence (PubMed): 1377680, 14730012, 11111075
Followed by: step 5

Step 5: Mevalonate-5-phosphate is further phosphorylated
Inputs: MVA5P + ATP
Outputs: ADP + MVA5PP
Location: cytosol
Catalyst: PMVK, phosphomevalonate kinase activity (EC 2.7.4.2)
Cytosolic phosphomevalonate kinase (PMK) catalyzes the reversible, ATP-dependent phosphorylation of mevalonate-5-phosphate (MVA5P), producing mevalonate-5-pyrophosphate (MVA5PP) (Herdendorf & Miziorko 2006; Hogenboom et al. 2004; ).
Where:
  MVA5PP = (R)-5-diphosphonatomevalonate(4-)
Evidence (PubMed): 16519518, 14729858
Followed by: step 6

Step 6: MVD decarboxylates MVA5PP to IPPP
Inputs: ATP + MVA5PP
Outputs: ADP + Pi + IPPP
Location: cytosol
Catalyst: MVD dimer, diphosphomevalonate decarboxylase activity (EC 4.1.1.33)
Mevalonate pyrophosphate decarboxylase (MPD) decarboxylates mevalonate-5-pyrophosphate (MVA5PP) into isopentenyl pyrophosphate (IPPP) while hydrolysing ATP to ADP and orthophosphate (Toth & Huwyler 1996).
Where:
  IPPP = isopentenyl diphosphate(3-)
  MVD dimer = complex of 2 MVD
Evidence (PubMed): 8626466
Followed by: step 9, step 8, step 11, step 7, step 10
Leads on, in another pathway, to: DHDDS:NUS1 elongates E,E-FPP with (n)IPPP to form pPPP

Step 7: isopentenyl diphosphate => dimethylallyl diphosphate
Inputs: IPPP
Outputs: DMAPP
Location: cytosol
Catalyst: IDI1 or 2, isopentenyl-diphosphate delta-isomerase activity (EC 5.3.3.2)
Cytosolic Isopentenyl-diphosphate delta-isomerase isoforms 1 and 2 (IDI1 or 2)) catalyze an essential activation step in the isoprenoid biosynthetic pathway, rearranging isopentenyl pyrophosphate (IPPP) into its highly electrophilic isomer, dimethylallyl pyrophosphate (DMAPP) (Hahn et al. 1996). IPP isomerase may also be located in human peroxisomes but its function there is not clear.
Where:
  DMAPP = prenyl diphosphate(3-)
  IDI1 or 2 = complex of Isopentenyl-diphosphate delta-isomerase, Mg2+
  Isopentenyl-diphosphate delta-isomerase = any of IDI1, IDI2
Evidence (PubMed): 8806705
Followed by: step 9, step 8

Step 8: GGPS1 hexamer transfers IPPP to DMAPP
Inputs: DMAPP + IPPP
Outputs: GPP + PPi
Location: cytosol
Catalyst: 6(GGPS1:3Mg2+), dimethylallyltranstransferase activity (EC 2.5.1.1)
The prenyltransferase enzyme family is involved in the biosynthesis of isoprenoids. Two members of this family are known to catalyse the sequential condensation of isopentenyl pyrophosphate (IPPP) to dimethylallyl pyrophosphate (DMAPP): farnesyl pyrophosphate synthase dimer (FPPS dimer) and geranylgeranyl pyrophosphate synthetase hexamer (GGPPS hexamer) (Kavanaugh et al, 2006). Both enzymes utlise Mg2+ as cofactor (Chang et al. 2021).
Where:
  GPP = geranyl diphosphate(3-)
  6(GGPS1:3Mg2+) = complex of 6 GGPS1:3Mg2+
  GGPS1:3Mg2+ = complex of 3 Mg2+, GGPS1
Evidence (PubMed): 9741684, 10026212, 33246356, 16684881
Followed by: step 11, step 10

Step 9: FDPS dimer transfers IPPP to DMAPP
Inputs: DMAPP + IPPP
Outputs: GPP + PPi
Location: cytosol
Catalyst: 2(FDPS:3Mg2+), dimethylallyltranstransferase activity (EC 2.5.1.1)
The prenyltransferase enzyme family is involved in the biosynthesis of isoprenoids. Two members of this family are known to catalyse the sequential condensation of isopentenyl pyrophosphate (IPPP) to dimethylallyl pyrophosphate (DMAPP): farnesyl pyrophosphate synthase dimer (FPPS dimer) and geranylgeranyl pyrophosphate synthetase hexamer (GGPPS hexamer) (Kavanaugh et al, 2006). Both enzymes utlise Mg2+ as cofactor (Chang et al. 2021).
Where:
  2(FDPS:3Mg2+) = complex of 2 FDPS:3Mg2+
  FDPS:3Mg2+ = complex of FDPS, 3 Mg2+
Evidence (PubMed): 9741684, 10026212, 33246356, 16684881
Followed by: step 11, step 10

Step 10: FDPS dimer transfers IPPP to GPP
Inputs: GPP + IPPP
Outputs: FAPP + PPi
Location: cytosol
Catalyst: 2(FDPS:3Mg2+), (2E,6E)-farnesyl diphosphate synthase activity (EC 2.5.1.10)
Further condensation of an isopentenyl pyrophosphate (IPPP) with geranyl pyrophosphate (GPP) to form farnesyl pyrophosphate (FAPP) is catalyzed by the prenyltransferases FPP synthase and GGPP synthase (Ericsson et al. 1998; Kavanagh et al, 2006; Kuzuguchi et al. 1999).
Where:
  FAPP = 2-trans,6-trans-farnesyl diphosphate(3-)
Evidence (PubMed): 9741684, 10026212, 16684881
Followed by: step 12

Step 11: GGPS1 hexamer transfers IPPP to GPP
Inputs: GPP + IPPP
Outputs: FAPP + PPi
Location: cytosol
Catalyst: 6(GGPS1:3Mg2+), (2E,6E)-farnesyl diphosphate synthase activity (EC 2.5.1.10)
Further condensation of an isopentenyl pyrophosphate (IPPP) with geranyl pyrophosphate (GPP) to form farnesyl pyrophosphate (FAPP) is catalyzed by the prenyltransferases FPP synthase and GGPP synthase (Ericsson et al. 1998; Kavanagh et al, 2006; Kuzuguchi et al. 1999).
Evidence (PubMed): 9741684, 10026212, 16684881
Followed by: step 12

Step 12: Two FAPP molecules dimerize to form presqualene diphosphate
Inputs: 2 FAPP
Outputs: PSDP + PPi
Location: cytosol
Catalyst: FDFT:Mg2+ [endoplasmic reticulum membrane], squalene synthase [NAD(P)H] activity (EC 2.5.1.21)
Farnesyl diphosphate farnesyltransferase (FDFT; squalene synthase) catalyzes the reductive dimerization of two farnesyl diphosphate (FAPP) molecules to form squalene. This happens in two distinct steps. The first step of dimerization forms presqualene diphosphate (Pandit et al. 2000).
Where:
  PSDP = presqualene diphosphate(3-)
  FDFT:Mg2+ = complex of Mg2+, FDFT1
Evidence (PubMed): 10896663
Followed by: step 16, step 13

Step 13: Reduction of presqualene diphosphate to form squalene
Inputs: NADPH + PSDP + H+
Outputs: PPi + SQNE + NADP+
Location: cytosol
Catalyst: FDFT:Mg2+ [endoplasmic reticulum membrane], squalene synthase [NAD(P)H] activity (EC 2.5.1.21)
In the second step of squalene formation from farnesyl diphosphate (FAPP), FDFT (Farnesyl-diphosphate farnesyltransferase) catalyzes the reduction of presqualene diphosphate (PSQPP) to squalene (SQNE) (Pandit et al. 2000).
Where:
  SQNE = squalene
Evidence (PubMed): 10896663
Followed by: step 14

Step 14: Squalene is oxidized to its epoxide
Inputs: NADPH + O2 + H+ + SQNE
Outputs: SQOX + H2O + NADP+
Location: cytosol
Catalyst: SQLE:FAD [endoplasmic reticulum membrane], squalene monooxygenase activity (EC 1.14.14.17)
Squalene monooxygenase (squalene epoxidase, SE) is located on the endoplamic reticulum. It catalyzes the oxidation of squalene (SQNE) to squalene 2,3-epoxide (SQNX) (Laden et al. 2000).
Where:
  SQOX = (S)-2,3-epoxysqualene
  SQLE:FAD = complex of SQLE, FAD(3-)
Evidence (PubMed): 10666321
Followed by: step 15

Step 15: (S)-2,3-epoxysqualene => lanosterol
Inputs: SQOX [cytosol]
Outputs: LAN [endoplasmic reticulum membrane]
Catalyst: LSS [endoplasmic reticulum membrane], lanosterol synthase activity (EC 5.4.99.7)
Lanosterol synthase (LSS) catalyzes the cyclization of squalene 2,3-epoxide to lanosterol, a reaction that forms the sterol nucleus (Sung et al. 1995; Van Tamelen et al. 1966). LSS is located on the ER membrane and is active in monomeric form (Ruf et al. 2004).
Where:
  LAN = lanosterol
Evidence (PubMed): 5918048, 8593458, 14766201
Leads on, in another pathway, to: CYP51A1 demethylates LAN; DHCR24 reduces LAN to 24,25-dhLAN

Step 16: presqualene diphosphate + H2O => presqualene phosphate + phosphate + H(+)
Inputs: PSDP + H2O
Outputs: Pi + H+ + PSMP
Location: cytosol
Catalyst: PLPP6 [plasma membrane], hydrolase activity (EC 3)
Phospholipid phosphatase 6 (PLPP6) dephosphorylates presqualene diphosphate (PSDP) to presqualene monophosphate (PSMP). It may be indirectly involved in innate immunity, as PSDP is a bioactive lipid that rapidly remodels to presqualene monophosphate PSMP upon cell activation. PLPP6 displays diphosphate phosphatase activity with a substrate preference PSDP > FDP > phosphatidic acid (Fukunaga et al. 2006).
Where:
  PSMP = presqualene monophosphate(2-)
Evidence (PubMed): 16464866

Step 17: HMGCR dimer binds statins
Inputs: statins [cytosol] + HMGCR dimer [endoplasmic reticulum membrane]
Outputs: HMGCR dimer:statins [endoplasmic reticulum membrane]
Dimeric 3-hydroxy-3-methyl glutaryl coenzyme A reductase (HMGCR dimer) is the key enzyme in the cholesterol biosynthetic pathway and catalyzes the committed step of the reduction of beta-hydroxy-3-methylglutaryl CoA (bHMG-CoA) to mevalonate. HMGCR is regarded as one of the most important drug targets in the treatment of hypercholesterolemia. HMGCR inhibitors, commonly referred to as statins, are among the most widely prescribed drugs in the world. Statins work by their similarity to the substrate (bHMG-CoA), leading to competition towards the HMG binding site on the enzyme between substrate and statins (Istvan & Deisenhofer 2001). As statins also block the access of the substrate to the binding site, the affinity of HMGCR for statins is slightly higher than its affinity for the substrate (Istvan 2002, Carbonell & Ernesto Freire 2005, Gesto et al. 2020). Statins can be divided in two types, according to their origin. Type I statins e.g. lovastatin, pravastatin and simvastatin, are natural fungal products and Type II statins e.g. atorvastatin, rosuvastatin and fluvastatin, are fully synthetic.
Where:
  statins = any of pravastatin, fluvastatin, lovastatin, ATV, simvastatin, cerivastatin, rosuvastatin, pitavastatin, meglutol
  pravastatin = pravastatin [Guide to Pharmacology:2953]
  fluvastatin = fluvastatin [Guide to Pharmacology:2951]
  lovastatin = lovastatin [Guide to Pharmacology:2739]
  ATV = atorvastatin [Guide to Pharmacology:2949]
  simvastatin = simvastatin [Guide to Pharmacology:2955]
  cerivastatin = cerivastatin [Guide to Pharmacology:2950]
  rosuvastatin = rosuvastatin [Guide to Pharmacology:2954]
  pitavastatin = pitavastatin [Guide to Pharmacology:3035]
  meglutol = meglutol [Guide to Pharmacology:2960]
  HMGCR dimer:statins = complex of statins, HMGCR dimer
Evidence (PubMed): 11349148, 32859023, 16128575, 12486413
Follows, from another pathway: SLCO1B1,1B3,2B1-3 transport ATV from extracelluar region to cytosol

Step 18: holo-FDPS dimer binds NBPs
Inputs: NBPs + 2(FDPS:3Mg2+)
Outputs: holo-FDPS dimer:NBPs
Location: cytosol
The mevalonate pathway is responsible for the biosynthesis of all isoprenoids, metabolites that are vital for normal cellular functions. Two key isoprenoids, farnesyl pyrophosphate (FPP) and geranylgeranyl pyrophosphate (GGPP) are responsible for the post-translational prenylation of small GTP-binding proteins, and serve as the biosynthetic precursors to numerous other biomolecules. The downstream metabolite of FPP and GGPP is squalene, the precursor to steroids, bile acids, lipoproteins, and vitamin D.
Nitrogen-containing bisphosphonates (NBPs) are drugs used to treat diseases characterized by excessive bone resorption such as Paget's disease of bone, bone metastases, multiple myeloma (Simoni et al. 2008), and osteoporosis. NBPs act by inhibiting farnesyl pyrophosphate synthase (FDPS) involved in the mevalonate pathway (Bergstrom et al. 2000, Dunford et al. 2001, Dunford et al. 2008, Räikkönen et al. 2011). Inhibition of FDPS in osteoclasts prevents the biosynthesis of the isoprenoid lipids FPP and GGPP, which are essential for the post-translational farnesylation and geranylgeranylation of small GTPase signalling proteins. Loss of bone-resorptive activity and osteoclast apoptosis is primarily due to the loss of geranylgeranylated small GTPases (Review - Cremers et al. 2019). Approved NBPs include the second generation NBPs pamidronic acid and alendronic acid and the third generation NBPs ibandronic acid, zoledronic acid, minodronic acid and risedronate.
Where:
  NBPs = any of alendronate, ibandronic acid, pamidronic acid, risedronate, zoledronic acid, minodronic acid
  alendronate = alendronate [Guide to Pharmacology:3141]
  ibandronic acid = ibandronic acid [Guide to Pharmacology:3059]
  pamidronic acid = pamidronic acid [Guide to Pharmacology:7259]
  risedronate = risedronate [Guide to Pharmacology:3176]
  zoledronic acid = zoledronic acid [Guide to Pharmacology:3177]
  minodronic acid = minodronic acid [Guide to Pharmacology:3164]
  holo-FDPS dimer:NBPs = complex of NBPs, 2(FDPS:3Mg2+)
Evidence (PubMed): 18937434, 21420384, 18327899, 30650219, 11160603, 20394422, 10620343

Genes (14): ACAT2, FDFT1, FDPS, GGPS1, HMGCR, HMGCS1, IDI1, IDI2, LSS, MVD, MVK, PLPP6, PMVK, SQLE

Pathway: Lanosterol biosynthesis
Reactome R-HSA-9969896; GO: cholesterol biosynthetic process (GO:0006695)

Parent pathway: Cholesterol biosynthesis

Cholesterol biosynthesis begins with the transformation of cytosolic acetyl CoA into lanosterol in a sequence of 15 reactions (Mitsche et al. 2015). The third of these, the reduction of beta-hydroxymethylglutaryl-coenzyme A (bHMG-CoA) to mevalonate (MVA) by bHMG-CoA reductase (HMGCR) is the tightly-regulated, rate-limiting step of cholesterol biosynthesis. It is also the target of the statin class of drugs.
Cholesterol biosynthesis is altered in mice harboring mutations that block peroxisome assembly, suggesting that some steps of lanosterol synthesis might occur in peroxisomes (Faust & Kovacs 2014). These effects could be indirect, however, mediated by cellular ER stress responses to the peroxisome deficiency, consistent with the observation that absence of functional peroxisomes does not lead to deficiency of enzymes involved in cholesterol biosynthesis either in mutant mice or in peroxisome-deficient humans (Hogenboom et al. 2002). All the steps of this pathway have therefore been localized to the cytosol, mediated by cytosolic or ER membrane-associated enzymes.
Statins are a class of medications that lower cholesterol levels in the blood. They work by inhibiting an enzyme called hydroxymethylglutaryl-coenzyme A (HMG-CoA) reductase, which is involved in the production of cholesterol in the liver.
Evidence (PubMed): 11792727, 26114596, 24211592